Sevelamer Drug Metabolism Action Pathway (PW144771)

Organism: Homo sapiens
Category: Drug Action

Compounds and other labels in the diagram
Sevelamer